Organisms with evidence: Arabidopsis thaliana, Pisum sativum, Spinacia oleracea
Source: PlantCyc 17.0

Steps (part 1 of 2):
1. GTP + H2O => H+ + formate + 7,8-dihydroneopterin 3'-triphosphate (EC 3.5.4.16)
   enzyme: GTP cyclohydrolase I [Arabidopsis thaliana], gene not recorded (protein AT3G07270-CPLX); evidence: PMID 12221287. Note: Four classes of GTP cyclohydrolases are currrently known: GTP cyclohydrolase I converts GTP to 7,8-dihydroneopterin 3'-triphosphate, the first step in the biosynthesis of folate. GTP cyclohydrolase II converts GTP to 2,5-diamino-6-(5-phospho-D-ribosylamino)pyrimidin-4(3H)-one, the first step in the bacterial and eukaryotic pathways for flavin biosynthesis. GTP cyclohydrolase III converts GTP to 2-amino-5-formylamino-6-(5-phospho-D-ribosylamino)pyrimidin-4(3H)-one, the first step in the archaeal pathways for flavin biosynthesis. GTP cyclohydrolase IV converts GTP to 7,8-dihydroneopterin 2',3'-cyclic phosphate, an early intermediate to pterins in archaea. About This Enzyme The GTP cyclohydrolase I (GCHI) from Arabidopsis thaliana was identified by using the protein sequence of the Escherichia coli and mammalian GCHI. The functionality of the enzyme was proven by complementing a yeast fol2 mutant and by demonstrating the enzyme activity in extracts of comlemented yeast. The GCHI cDNA was shown to encode a unique bimodular enzyme. The GCHI is a dimer with subunits of about 50 kDa and consists of two GCHI-like domains in tandem. Both domains are necessary to present the functional protein. The transit sequence in GCHI indicates a cytosolic location of the enzyme.
   enzyme: GTP cyclohydrolase [Solanum lycopersicum], gene not recorded (protein GTP cyclohydrolase I); inhibited by GTP (allosteric); evidence: PMID 12221287. Note: Four classes of GTP cyclohydrolases are currrently known: GTP cyclohydrolase I converts GTP to 7,8-dihydroneopterin 3'-triphosphate, the first step in the biosynthesis of folate. GTP cyclohydrolase II converts GTP to 2,5-diamino-6-(5-phospho-D-ribosylamino)pyrimidin-4(3H)-one, the first step in the bacterial and eukaryotic pathways for flavin biosynthesis. GTP cyclohydrolase III converts GTP to 2-amino-5-formylamino-6-(5-phospho-D-ribosylamino)pyrimidin-4(3H)-one, the first step in the archaeal pathways for flavin biosynthesis. GTP cyclohydrolase IV converts GTP to 7,8-dihydroneopterin 2',3'-cyclic phosphate, an early intermediate to pterins in archaea. About This Enzyme The GTP cyclohydrolase I (GCHI) from Solanum lycopersicum was identified by using the protein sequence of the Escherichia coli and mammalian GCHI. The functionality of the enzyme was proven by complementing a yeast fol2 mutant and by demonstrating the enzyme activity in extracts of comlemented yeast. The GCHI cDNA was shown to encode a unique bimodular enzyme. The GCHI is a dimer with subunits of about 50 kDa and consists of two GCHI-like domains in tandem. Both domains are necessary to present the functional protein. The transit sequence in GCHI indicates a cytosolic location of the enzyme. GCHI in tomato is strongly expressed in unripe fruits and declines sharply with the proceeding fruit ripening.
2. 7,8-dihydroneopterin 3'-triphosphate + H2O => H+ + 7,8-dihydroneopterin 3'-phosphate + pyrophosphate (EC 3.6.1.67)
   enzyme: dihydroneopterin triphosphate pyrophosphohydrolase [Arabidopsis thaliana], encoded by AT1G68760; evidence: PMID 17804481, 12399474. Note: NUDX1 is a member of the nudix (NUcleotide DIphosphates linked to some moiety X) family of hydrolases. Although it was originally thought to act as an NADH pyrophosphatase based on assays performed in the presence of 5 mM Mn2+, subsequent analyses executed in the presence of Mg2+ indicate that in vivo this enzyme is may be bi-functional and active against 8-oxo-(d)GTP and dihydroneopterin triphosphate [PMID 15878881, 17804481, 15611104]. 8-oxo-(d)GTP can be formed spontaneously in the cell by reactive oxygen species. It can then be mis-incorporated into DNA or RNA and cause errors in DNA replication and transcription. Organisms, from bacteria to humans, therefore have enzymes like NUDX1 that can cleave the diphosphate group from these oxidized nucleotides and prevent them from being added to nascent DNA and RNA strands. NUDX1 also has similarity to a bacterial enzyme involved in folate synthase that acts on DHNTP. NUDX1 can catalyze the formation of DHNP from this compound, but kinetic analyses of the enzyme demonstrate that it prefers 8-oxo-(d)GTP and other nucleoside triphosphates to NUDX1 may form a dimer under native conditions. It has a kcat / Km of 1.0 x 10^4 s^-1 M^-1.
3. 7,8-dihydroneopterin 3'-phosphate + H2O => D-erythro-7,8-dihydroneopterin + phosphate (EC 3.6.1)
   no enzyme is linked to this step in the database
4. D-erythro-7,8-dihydroneopterin => glycolaldehyde + 6-(hydroxymethyl)-7,8-dihydropterin (EC 4.1.2.25)
   enzyme: 7,8-dihydroneopterin aldolase [Arabidopsis thaliana], encoded by AT3G11750; evidence: PMID 15165863, 15107504. Note: The dihydroneopterin aldolase (DHNA) gene from Arabidopsis thaliana was located in the genome based on sequence similarity to a bacterial DHNA. The FOLB1 gene was expressed in E. coli. The enzyme was purified to homogeneity and crystallized to characterize its three-dimensional structure. The structural features revealed differences in both the reaction mechanism and overall fold of the enzyme indicating that the DHNA of Arabidopsis represents a new class of aldolases. The enzyme forms a D(4)-symmetric homooctamer and is related to substructures of dihydroneopterin triphosphate epimerase which sheds light on the cleavage and epimerization activities of this enzyme. In vitro experiments reveal that this protein, and the related FOLB2 protein (At5g62980), can both act as aldolases and epimerases using both DHN and DHM as substrates. The biological significance of DHM is less well-known, however, monapterin, the oxadized form of DHM has been detected in various plant tissues (see ).
   enzyme: dihydroneopterin aldolase [Solanum lycopersicum], encoded by AY422466; located in cytosol; evidence: PMID 15165863, 15107504. Note: The dihydroneopterin aldolase (DHNA) was isolated from a tomato cDNA using a full-length potato EST for reverse transcription PCR. The obtained cDNA was recombinant expressed in E. coli and was able to carry out both the aldol and epimerization reaction on dihydroneopterin. The enzyme forms a D(4)-symmetric homooctamer and is related to substructures of dihydroneopterin triphosphate epimerase. Although the physiological role of the epimerization reaction remains to be solved it was proposed that the formation of tetrahydromonapterin derived from the epimerization activity may substitute for the missing plant cofactor tetrahydrobiopterin, necessary for the function of certain hydroxylases and NO synthase.
5. 6-(hydroxymethyl)-7,8-dihydropterin + ATP => H+ + (7,8-dihydropterin-6-yl)methyl pyrophosphate + AMP (EC 2.7.6.3)
   enzyme: hydroxymethyldihydropterin pyrophosphokinase/ dihydropteroate synthase [Arabidopsis thaliana], encoded by HPPK/DHPS2 (AT1G69190); located in cytosol; evidence: PMID 17289662. Note: The cDNA encoding a cytosolic form of the bifunctional hydroxymethyldihydropterin pyrophosphokinase/ dihydropteroate synthase (HPPK/DHPS) has been identified and characterized in Arabidopsis thaliana. The enzyme catalyzes two consecutive steps in the tetrahydrofolate biosynthetic pathway, i.e. the diphosphorylation of dihyropterin (HPPK activity) and the following incorporation of p-aminobenzoate (pABA) to finally form dihydropteroate (DHPS avtivity). The molecular function was confirmed by two lines of evidence, first the functional complementation of a yeast mutant and second by characterizing the recombinant protein expressed in and obtained from E. coli. This enzyme is located at a branchpoint of the tetrahydrofolate biosynthesis, therefore considered to have regulating impact on the pathway. The exclusive expression of the enzyme in the developing inflorescence indicates a function in sustaining the high rate of DNA synthesis during this process to boost folate supplies. In addition, a function related to oxidative stress has been proposed due to the decreased germination rate in the corresponding knock-out mutant seed during development. However, the in vivo function of the enzyme remains elusive as its mitochondrial counterpart (mitHPPK/DHPS - At4g3000) is considered to be sufficient to contribute to the folate biosynthesis. Therefore, the cytHPPK/DHPS is considered a unique feature in Arabidopsis probably created by a relatively recent gene duplication.
   enzyme: dihydropterin pyrophosphokinase/dihydropteroate  synthase [Pisum sativum], encoded by G-6819; activated by Mg2+; inhibited by 7,8-dihydropteroate (competitive), EDTA
6. chorismate + L-glutamine => 4-amino-4-deoxychorismate + L-glutamate (EC 2.6.1.85)
   enzyme: aminodeoxychorismate synthase [Arabidopsis thaliana], encoded by ADCS (AT2G28880); evidence: PMID 14745019. Note: The protein sequence of the pABA synthase (PabA and PabB subunits) of E. coli was used to isolate the cDNA encoding the aminodeoxychorismate synthase (ADCS) in Arabidopsis thaliana. The enzyme was recombinant expressed in E. coli demonstrating the formation of 4-amino-4-deoxychorismate. Furthermore, the functional complementation of an E. coli double mutant and a yeast pABA synthase deletant confirmed that the cDNA indeed encoded for a functional enzyme. The recombinant protein overexpressed in E. coli showed no ADC lyase activity indicating that the second step towards pABA must be catalyzed by a different enzyme in plants. The monomeric protein is bipartite containing tandem domains homologous to the PabA and PabB subunits of the E. coli enzyme. No feedback inhibition of the enzyme was observed for neither pABA or folate which is in contrast to a closely related enzyme, anthranilate synthase.
   enzyme: aminodeoxychorismate synthase [Solanum lycopersicum], encoded by ADCS; located in chromoplast; evidence: PMID 14745019, 12221287. Note: Genetic approaches were used to isolate the cDNA encoding the aminodeoxychorismate synthase (ADCS) in Solanum lycopersicum. The enzyme was recombinant expressed in Escherichia coli demonstrating the formation of 4-amino-4-deoxychorismate. Furthermore, the functional complementation of an Escherichia coli double mutant and a yeast pABA synthase deletant confirmed that the cDNA indeed encoded for a functional enzyme. The monomeric protein is bipartite containing tandem domains homologous to the PabA and PabB subunits of the Escherichia coli enzyme. No feedback inhibition of the enzyme was observed for neither pABA or folate which is in contrast to a closely related enzyme, anthranilate synthase. The expression patterns of ADCS during the ripening process of fruits suggest that fruits synthesize their own supply of folate precursors, which is in agreement with the expression pattern of other enzymes from the pterin branch in ripening fruits.
7. 4-amino-4-deoxychorismate => H+ + 4-aminobenzoate + pyruvate (EC 4.1.3.38)
   enzyme: aminodeoxychorismate lyase [Solanum lycopersicum], gene not recorded; evidence: PMID 15500462, 14745019. Note: Screening tomato ESTs using the Arabidopsis aminodeoxychorismate lyase (ADCL) sequence resulted in the isolation of a cDNA encoding the ADCL in Solanum lycopersicum. The functional complementation of an Escherichia coli mutant lacking ADClyase activity confirmed that the cDNA indeed encoded for a functional enzyme. The complemented enzyme was recombinantly expressed in Escherichia coli bearing the ADC synthase gene demonstrating in this coupled assay the formation of p-aminobenzoate (pABA). The enzyme was overexpressed in Escherichia coli and the partially purified recombinant protein was determined as a dimeric protein with a molecular weight of 63 +/- 8 kDa. The protein was not inhibited by physiological concentrations of folates, pABA, or pABA glucose ester. The expression patterns of tomato ADCL during the ripening process of fruits follow the expression pattern of the ADC synthase in ripening fruits indicating that the formation of pABA may be not regulated at the metabolic but rather at the post-transcriptional level.
   enzyme: aminodeoxychorismate lyase [Arabidopsis thaliana], encoded by ADCL (AT5G57850); located in chloroplast; evidence: PMID 15500462, 14745019, 20851095. Note: The protein sequence of aminodeoxychorismate lyase (ADCL) of E. coli (PabC) was used to locate cognate ESTs and isolate the cDNA encoding the ADCL in Arabidopsis thaliana. The functional complementation of an E. coli mutant lacking ADC lyase activity confirmed that the cDNA indeed encoded for a functional enzyme. The complemented enzyme was recombinant expressed in E. coli bearing the ADC synthase gene demonstrating in this coupled assay the formation of p-aminobenzoate (pABA). The dimeric protein was not inhibited by physiological concentrations of folates, pABA, or pABAglucose ester. The plastidal subcellular localization was confirmed by import assays in isolated pea chloroplasts fusing the Arabidopsis ADCL cDNA to the green fluorescent protein (GFP). The function of this protein and the interaction of its two domains has been further characterized in vitro using recombinant proteins expressed in E.coli.
8. (7,8-dihydropterin-6-yl)methyl pyrophosphate + 4-aminobenzoate => 7,8-dihydropteroate + pyrophosphate (EC 2.5.1.15)
   enzyme: hydroxymethyldihydropterin pyrophosphokinase/ dihydropteroate synthase [Arabidopsis thaliana], encoded by HPPK/DHPS2 (AT1G69190); located in cytosol; evidence: PMID 17289662. Note: The cDNA encoding a cytosolic form of the bifunctional hydroxymethyldihydropterin pyrophosphokinase/ dihydropteroate synthase (HPPK/DHPS) has been identified and characterized in Arabidopsis thaliana. The enzyme catalyzes two consecutive steps in the tetrahydrofolate biosynthetic pathway, i.e. the diphosphorylation of dihyropterin (HPPK activity) and the following incorporation of p-aminobenzoate (pABA) to finally form dihydropteroate (DHPS avtivity). The molecular function was confirmed by two lines of evidence, first the functional complementation of a yeast mutant and second by characterizing the recombinant protein expressed in and obtained from E. coli. This enzyme is located at a branchpoint of the tetrahydrofolate biosynthesis, therefore considered to have regulating impact on the pathway. The exclusive expression of the enzyme in the developing inflorescence indicates a function in sustaining the high rate of DNA synthesis during this process to boost folate supplies. In addition, a function related to oxidative stress has been proposed due to the decreased germination rate in the corresponding knock-out mutant seed during development. However, the in vivo function of the enzyme remains elusive as its mitochondrial counterpart (mitHPPK/DHPS - At4g3000) is considered to be sufficient to contribute to the folate biosynthesis. Therefore, the cytHPPK/DHPS is considered a unique feature in Arabidopsis probably created by a relatively recent gene duplication.
   enzyme: dihydropterin pyrophosphokinase/dihydropteroate  synthase [Pisum sativum], encoded by G-6819; activated by Mg2+; inhibited by 7,8-dihydropteroate (competitive), EDTA
   follows step 5
9. L-glutamate + 7,8-dihydropteroate + ATP => H+ + 7,8-dihydrofolate monoglutamate + phosphate + ADP (EC 6.3.2.12)
   enzyme: dihydrofolate synthetase [Arabidopsis thaliana], encoded by DFA (AT5G41480); located in mitochondrial lumen; evidence: PMID 11752472. Note: The Arabidopsis genome was searched for sequences similar to dihydrofolate synthetase/folylpolyglutamate synthetase (DHFS/FPGS) signatures and four cDNA's were retrieved. The molecular functions of the cDNA's were tested by functional complementing mutant yeasts defect in either DHFS or FPGS activity. Protein extracts from the complemented yeast were used to confirm the specific function of the enzyme in vitro. One of the cDNA's, named AtDFA (At5g41480), encoded for the dihydrofolate synthetase (DHFS) in Arabidopsis thaliana catalyzing the conversion from 7,8-dihydropteroate to 7,8-dihydrofolate but did not exhibit any folypolylglutamate synthase activity. The mitochondrial location of the enzymes marks this compartment as the only one with a complete set of all enzymes involved in folate biosynthesis.
10. a 7,8-dihydrofolate + NADPH + H+ => a tetrahydrofolate + NADP+ (EC 1.5.1.3)
   enzyme: dihydrofolate reductase [Pisum sativum], encoded by G-15526; inhibited by methotrexate; evidence: PMID 8621617. Note: The bifunctional dihydrofolate reductase (DHFR)/thymidylate synthase (TS) was purified to apparent homogeneity from pea mitochondria, which appears to be the major subcellular location for this enzyme. The TS-catalyzed reaction produces dihydrofolate, which is the immediate substrate for the DHFR. The polypeptide consists of two domains, one harboring the DHFR activity and the other one containing the TS activity. The spatial distinction has been proved using DHFR and TS specific inhibitors which did not affect the complementary enzyme activity. The DHFR expressed almost the same activity for both mono- and pentaglutamylated substrates. In contrast, TS affinity improved significantly with the increasing number of glutamate residues attached to the substrate. The cDNA encoding the enzyme has been isolated and sequenced (see UniProt entry Q8L6F0).
   enzyme: dihydrofolate reductase/thymidylate synthase [Pisum sativum], encoded by G-15526; inhibited by methotrexate; evidence: PMID 8621617. Note: The bifunctional dihydrofolate reductase (DHFR)/thymidylate synthase (TS) was purified to apparent homogeneity from pea mitochondria, which appears to be the major subcellular location for this enzyme. The TS-catalyzed reaction produces dihydrofolate, which is the immediate substrate for the DHFR. The polypeptide consists of two domains, one harboring the DHFR activity and the other one containing the TS activity. The spatial distinction has been proved using DHFR and TS specific inhibitors which did not affect the complementary enzyme activity. The DHFR expressed almost the same activity for both mono- and pentaglutamylated substrates. In contrast, TS affinity improved significantly with the increasing number of glutamate residues attached to the substrate. The cDNA encoding the enzyme has been isolated and sequenced (see UniProt entry Q8L6F0).
   enzyme: dihydrofolate reductase [Glycine max], encoded by DHFR-TS; evidence: PMID 7742362. Note: A cDNA clone was isolated from tissues of Glycine max. The cDNA was recombinantly expressed in E.coli, and the encoded protein has 530 amino acids. The protein has two domains, one is 30% identical to the human dihydrofolate reductase, the second domain is 60% identical to the eukaryotic thymidylate synthase. The soybean protein exists as a bifunctional enzyme.
   enzyme: dihydrofoalate reductase/thymidylate synthase [Glycine max], encoded by DHFR-TS; evidence: PMID 7742362. Note: A cDNA clone was isolated from tissues of Glycine max. The cDNA was recombinantly expressed in E.coli, and the encoded protein has 530 amino acids. The protein has two domains, one is 30% identical to the human dihydrofolate reductase, the second domain is 60% identical to the eukaryotic thymidylate synthase. The soybean protein exists as a bifunctional enzyme.

This is the pathway tetrahydrofolate biosynthesis II (part 1 of 2)

Identifier: PWY-3742
Pathway class: Folate Biosynthesis
Expected taxonomic range: Viridiplantae; Fungi; Bacteria
References: PMID 9190084, 10785666, 11960743, 12644692, 11337394, 14745019, 15500462, 1916088, 15107504, 12668665, 11752472, 8912628, 15165863

Summary:
General information: Tetrahydrofolate (vitamin B9) and its derivatives, commonly termed folates, are vital cofactors for enzymes mediating one-carbon-transfer reactions [PMID 9190084] [PMID 10785666]. Folates are involved in a wide range of key metabolic functions including the biosynthesis of methionine, purines, thymidylate and panthotenate. In plants folates are also involved in photorespiration, amino acid metabolism and chloroplastic protein biosynthesis [PMID 11960743] [PMID 12644692]. The fluxes through C1 pathways mediated by folates are especially high for methylated compounds such as the secondary metabolites lignin, alkaloids and betaines and for primary metabolites such as choline, pectine and chlorophyll [PMID 11337394]. Although the biosynthetic steps in microbial folate biosynthesis essentially mirror the plant variant several differences are noteworthy. In contrast to the bacteria pathway (superpathway of tetrahydrofolate biosynthesis and salvage) which predominantly takes place in the cytosol, the plant variant of tetrahydrofolate biosynthesis is split between three subcellular compartments [PMID 11960743]. Several plant enzymes involved in the tetrahydrofolate biosynthesis differ from their microbial counterparts with regard to functionality, regulation and composition [PMID 9190084] [PMID 14745019] [PMID 15500462]. Plants prefer the polyglutamylated forms of folates (compare folate polyglutamylation, folate polyglutamylation II) since the turnover rate of those compounds is markedly increased [PMID 9190084] and meets the high demands for folates as observed in plants [PMID 11960743]. In addition the conjugated forms of folate facilitate the retention of the vitamin within the cell and its subcellular compartments [PMID 1916088]. Bacteria, fungi, and plants synthesize folates de novo, but humans are unable to synthesize folate and need a dietary supply. Lack of folate is the most serious vitamin deficiency decease for humans and results in reduced DNA synthesis and cell division rate. Folates are, to a varying degree, all unstable, due to the oxidative cleavage into pteridine and pPABA glutamate moieties which is additionally promoted by light. The high demand for folate in fundamental metabolic processes and their chemical susceptibility to oxygen and light may be part of the difficulties to prevent folate deficiency even in highly developed countries and has aroused intensive research to genetically engineer the folate biosynthetic pathway. Special information: Folates are tripartite molecules and are made up of pterin, p-aminobenzoate (pABA) and glutamate moieties. In plants the pterin moiety is formed from GTP in the cytosol, which couples to pABA (synthesized in plastids) in mitochondria followed by subsequent glutamylation and reduction steps which may take place in cytosol, mitochondria and plastids [PMID 11960743] [PMID 11752472]. The one-carbon units are either attached to the N-5 of the pterin moiety, to the N-10 of the pAPA moiety or are brigded in between those two (e.g. 5,10-methenyl or methylene-THF). Increased efforts in research to unravel the plant folate biosynthesis have recently resulted in the cloning of the missing plant enzymes - aminodeoxychorismate synthase (ADCS) [PMID 14745019], aminodeoxychorismate lyase (ADC lyase) [PMID 15500462] and dihydroneopterin aldolase (DHN aldolase) [PMID 15107504] [PMID 15165863]completing the enzymatic steps in folate biosynthesis. In the pABA branch a reaction unique to plants has been identified, which reversibly converts pABA to its glucose ester by a cytosolic glucosyltransferase. It has been shown that most of the pAPA in plants exists as glucose ester. Although the physiological function of this reaction remains to be elucidated the glucose ester was proposed to be involved in storage and transportation processes of pAPA [PMID 12668665]. The complete set of folate enzymes is only present in mitochondria. However, the recent discovery that folylpolyglutamate synthases are present in cytosol, mitochondria and plastids with each of them encoded by a different gene in Arabidopsis thaliana [PMID 11752472] points to the fact that at least parts of the pathway can be carried out independently in those compartments. Interestingly, the enzyme hydrolyzing the polyglutamylated folates (γ-glutamyl hydrolase) has been found to be an extracellular enzyme in plants [PMID 8912628]. Consequently, the transport and exact conversion of folates and their derivatives within the different cell compartments and their regulation pattern remains to be clarified before successfully attempting the endeavor to genetically engineer this pathway.
